Organism: Homo sapiens
Source: CORUM
Purification: anti tag coimmunoprecipitation
Reference: PMID 14647463

Subunits (2):
- SPI1 (Spi-1 proto-oncogene): Transcription factor PU.1
- TBP (TATA-box binding protein): TATA-box-binding protein

Complex: PU.1-TBP complex
Functions: DNA binding; nucleus; negative regulation of DNA-templated transcription
